Organism: Pseudomonas aeruginosa PAO1
Location: Outer Membrane
General function: signal transduction
Specific function: signal transducer activity

Gene Ontology
Component: integral component of membrane; membrane
Function: signal transducer activity
Process: signal transduction

Protein: probable chemotaxis transducer chemotaxis sensory transducer (PA2573)